An enzyme

Reaction:
Endonucleolytic cleavage to a 5'-phosphomonoester

Name of this enzyme: ribonuclease III
EC 3.1.26.3
Class: Hydrolases > Acting on ester bonds > Endoribonucleases producing 5'-phosphomonoesters
Also called: RNase III; ribonuclease 3

Comment:
This is an endoribonuclease that cleaves double-stranded RNA molecules [4]. The cleavage can be either a single-stranded nick or double-stranded break in the RNA, depending in part upon the degree of base-pairing in the region of the cleavage site [5]. Specificity is conferred by negative determinants, i.e., the presence of certain Watson-Crick base-pairs at specific positions that strongly inhibit cleavage [6]. RNase III is involved in both rRNA processing and mRNA processing and decay.

Orthologs:
ribonuclease III (rnc, DROSHA, K03685): human DROSHA; budding yeast RNT1; E. coli rnc

History:
EC 3.1.26.3 created 1978, modified 2006
